A mathematical model

Component PI3K
  values: kf1 = 0.0012 second order rate constant, kb1 = 0.00076 first order rate constant, kf2 = 0.01 second order rate constant, kb2 = 0.1 first order rate constant, kf3 = 1 first order rate constant, kb3 = 0.01 first order rate constant, kf34 = 0.001 first order rate constant, kb34 = 0 first order rate constant, V4 = 62.5 flux, k4 = 50 nm, kf5 = 0.1 second order rate constant, kb5 = 1 first order rate constant, kf6 = 20 first order rate constant, kb6 = 5 first order rate constant, kf7 = 60 first order rate constant, kb7 = 546 first order rate constant, kf8 = 2040 first order rate constant, kb8 = 15700 second order rate constant, kf9 = 40.8 first order rate constant, kb9 = 0 second order rate constant, V10 = 0.0154 flux, k10 = 340 nm, kf23 = 0.1 second order rate constant, kb23 = 2 first order rate constant, kf24 = 9.85 first order rate constant, kb24 = 0.0985 first order rate constant, kf25 = 45.8 first order rate constant, kb25 = 0.047 second order rate constant, V26 = 2620 flux, k26 = 3680 nm, R = 80 nm, Shc = 1000 nm, PI3K = 0 nm, HRG = 330 nm, R_HRG = 0 nm, R_HRG2 = 0 nm, Internalisation = 0 nm, RP = 0 nm, R_Shc = 0 nm, R_ShP = 0 nm, ShP = 0 nm, R_ShGS = 0 nm, ShGS = 0 nm, GS = 10 nm, R_PI3K = 0 nm, R_PI3Kstar = 0 nm, PI3Kstar = 0 nm, two = 2
  d(R)/dtime = (-kf1) * R * HRG + kb1 * R_HRG
  d(HRG)/dtime = (-kf1) * R * HRG + kb1 * R_HRG
  d(R_HRG)/dtime = kf1 * R * HRG - kb1 * R_HRG - two * (kf2 * R_HRG * R_HRG - kb2 * R_HRG2)
  d(R_HRG2)/dtime = kf2 * R_HRG * R_HRG - kb2 * R_HRG2 - (kf3 * R_HRG2 - kb3 * RP) + V4 * RP / (k4 + RP)
  d(RP)/dtime = kf3 * R_HRG2 - kb3 * RP - V4 * RP / (k4 + RP) - (kf5 * RP * Shc - kb5 * R_Shc) + kf8 * R_ShGS - kb8 * ShGS * RP - (kf23 * RP * PI3K - kb23 * R_PI3K) + kf25 * R_PI3Kstar - kb25 * RP * PI3Kstar - (kf34 * RP - kb34 * Internalisation)
  d(Internalisation)/dtime = kf34 * RP - kb34 * Internalisation
  d(R_Shc)/dtime = kf5 * RP * Shc - kb5 * R_Shc - (kf6 * R_Shc - kb6 * R_ShP)
  d(Shc)/dtime = -(kf5 * RP * Shc - kb5 * R_Shc) + V10 * ShP / (k10 + ShP)
  d(R_ShP)/dtime = kf6 * R_Shc - kb6 * R_ShP - (kf7 * R_ShP * GS - kb7 * R_ShGS)
  d(GS)/dtime = -(kf7 * R_ShP * GS - kb7 * R_ShGS) + kf9 * ShGS - kb9 * GS * ShP
  d(ShP)/dtime = kf9 * ShGS - kb9 * GS * ShP - V10 * ShP / (k10 + ShP)
  d(R_ShGS)/dtime = kf7 * R_ShP * GS - kb7 * R_ShGS - (kf8 * R_ShGS - kb8 * ShGS * RP)
  d(ShGS)/dtime = kf8 * R_ShGS - kb8 * ShGS * RP - (kf9 * ShGS - kb9 * GS * ShP)
  d(R_PI3K)/dtime = kf23 * RP * PI3K - kb23 * R_PI3K - (kf24 * R_PI3K - kb24 * R_PI3Kstar)
  d(PI3K)/dtime = -(kf23 * RP * PI3K - kb23 * R_PI3K) + V26 * PI3Kstar / (k26 + PI3Kstar)
  d(R_PI3Kstar)/dtime = kf24 * R_PI3K - kb24 * R_PI3Kstar - (kf25 * R_PI3Kstar - kb25 * RP * PI3Kstar)
  d(PI3Kstar)/dtime = kf25 * R_PI3Kstar - kb25 * RP * PI3Kstar - V26 * PI3Kstar / (k26 + PI3Kstar)
  RP_percent = 5 * (RP + R_PI3K + R_PI3Kstar + R_ShGS + R_Shc + R_ShP) / 2
  PI3K_percent = 10 * PI3Kstar
  ShP_percent = ShP / 10
Component RasGDPtoRasGTP
  values: RasGTP = 0 nm, RasGDP = 120 nm
  d(RasGDP)/dtime = (-kf11) * ShGS * RasGDP / (k11 + RasGDP) + V12 * RasGTP / (k12 + RasGTP)
  d(RasGTP)/dtime = kf11 * ShGS * RasGDP / (k11 + RasGDP) - V12 * RasGTP / (k12 + RasGTP)
  v11 = kf11 * ShGS * RasGDP / (k11 + RasGDP)
  v12 = V12 * RasGTP / (k12 + RasGTP)
Component RAF
  values: RAF_star = 0 nm, E = 7 nm, RAF = 100 nm
  d(RAF)/dtime = kf14 * (Akt_PIPP + E) * RAF_star / (k14 + RAF_star) - kf13 * RasGTP * RAF / (k13 + RAF)
  d(RAF_star)/dtime = (-kf14) * (Akt_PIPP + E) * RAF_star / (k14 + RAF_star) + kf13 * RasGTP * RAF / (k13 + RAF)
  v13 = kf13 * RasGTP * RAF / (k13 + RAF)
  v14 = kf14 * (Akt_PIPP + E) * RAF_star / (k14 + RAF_star)
Component Akt
  values: Akt_PIPP = 0 nm, kf27 = 16.9 first order rate constant, k27 = 39.1 nm, V28 = 17000 flux, k28 = 9.02 nm, kf29 = 507 second order rate constant, kb29 = 234 first order rate constant, V30 = 20000 flux, k30 = 80000 nm, kf31 = 0.107 first order rate constant, V32 = 20000 flux, k32 = 80000 nm, kf33 = 0.211 first order rate constant, P = 0 nm, PIP3 = 0 nm, Akt = 0 nm, Akt_PIP3 = 0 nm, Akt_PIP = 0 nm, PP2A = 11.4 nm, one = 1
  d(P)/dtime = V28 * PIP3 / (k28 + PIP3) - kf27 * PI3Kstar * P / (k27 + P)
  d(PIP3)/dtime = (-V28) * PIP3 / (k28 + PIP3) + kf27 * PI3Kstar * P / (k27 + P) - (kf29 * PIP3 * Akt - kb29 * Akt_PIP3)
  d(Akt)/dtime = -(kf29 * PIP3 * Akt - kb29 * Akt_PIP3)
  d(Akt_PIP3)/dtime = kf29 * PIP3 * Akt - kb29 * Akt_PIP3 - V30 * Akt_PIP3 / (k30 * (one + Akt_PIP / k32) + Akt_PIP3) + kf31 * PP2A * Akt_PIP / (k31 * (one + MEKP / k16 + MEKPP / k18 + Akt_PIPP / k33) + Akt_PIP)
  d(Akt_PIP)/dtime = V30 * Akt_PIP3 / (k30 * (one + Akt_PIP / k32) + Akt_PIP3) - kf31 * PP2A * Akt_PIP / (k31 * (one + MEKP / k16 + MEKPP / k18 + Akt_PIPP / k33) + Akt_PIP) - V32 * Akt_PIP / (k32 * (one + Akt_PIP3 / k30) + Akt_PIP) + kf33 * PP2A * Akt_PIPP / (k33 * (one + MEKP / k16 + MEKPP / k18 + Akt_PIP / k31) + Akt_PIPP)
  d(Akt_PIPP)/dtime = V32 * Akt_PIP / (k32 * (one + Akt_PIP3 / k30) + Akt_PIP) - kf33 * PP2A * Akt_PIPP / (k33 * (one + MEKP / k16 + MEKPP / k18 + Akt_PIP / k31) + Akt_PIPP)
  Akt_PIPP_percent = 10 * Akt_PIPP
Component MEK
  values: MEKPP = 0 nm, PP2A = 11.4 nm, MEKP = 0 nm, MEK = 120 nm, one = 1
  d(MEK)/dtime = (-kf15) * RAF_star * MEK / (k15 * (one + MEKP / k17) + MEK) + kf16 * PP2A * MEKP / (k16 * (one + MEKPP / k18 + Akt_PIP / k31 + Akt_PIPP / k33) + MEKP)
  d(MEKP)/dtime = kf15 * RAF_star * MEK / (k15 * (one + MEKP / k17) + MEK) - kf16 * PP2A * MEKP / (k16 * (one + MEKPP / k18 + Akt_PIP / k31 + Akt_PIPP / k33) + MEKP) - kf17 * RAF_star * MEKP / (k17 * (one + MEK / k15) + MEKP) + kf18 * PP2A * MEKPP / (k18 * (one + MEKP / k16 + Akt_PIP / k31 + Akt_PIPP / k33) + MEKPP)
  d(MEKPP)/dtime = kf17 * RAF_star * MEKP / (k17 * (one + MEK / k15) + MEKP) - kf18 * PP2A * MEKPP / (k18 * (one + MEKP / k16 + Akt_PIP / k31 + Akt_PIPP / k33) + MEKPP)
  MEKPP_percent = 5 * MEKPP / 6
  v15 = kf15 * RAF_star * MEK / (k15 * (one + MEKP / k17) + MEK)
  v16 = kf16 * PP2A * MEKP / (k16 * (one + MEKPP / k18 + Akt_PIP / k31 + Akt_PIPP / k33) + MEKP)
  v17 = kf17 * RAF_star * MEKP / (k17 * (one + MEK / k15) + MEKP)
  v18 = kf18 * PP2A * MEKPP / (k18 * (one + MEKP / k16 + Akt_PIP / k31 + Akt_PIPP / k33) + MEKPP)
Component ERK
  values: MKP3 = 2.4 nm, ERK = 1000 nm, ERKP = 0 nm, ERKPP = 0 nm, one = 1
  d(ERK)/dtime = (-kf19) * MEKPP * ERK / (k19 * (one + ERKP / k21) + ERK) + kf20 * MKP3 * ERKP / (k20 * (one + ERKPP / k22) + ERKP)
  d(ERKPP)/dtime = kf21 * MEKPP * ERKP / (k21 * (one + ERK / k19) + ERKP) - kf22 * MKP3 * ERKPP / (k22 * (one + ERKP / k20) + ERKPP)
  d(ERKP)/dtime = kf19 * MEKPP * ERK / (k19 * (one + ERKP / k21) + ERK) - kf20 * MKP3 * ERKP / (k20 * (one + ERKPP / k22) + ERKP) - kf21 * MEKPP * ERKP / (k21 * (one + ERK / k19) + ERKP) + kf22 * MKP3 * ERKPP / (k22 * (one + ERKP / k20) + ERKPP)
  ERKPP_percent = ERKPP / 10
  v19 = kf19 * MEKPP * ERK / (k19 * (one + ERKP / k21) + ERK)
  v20 = kf20 * MKP3 * ERKP / (k20 * (one + ERKPP / k22) + ERKP)
  v21 = kf21 * MEKPP * ERKP / (k21 * (one + ERK / k19) + ERKP)
  v22 = kf22 * MKP3 * ERKPP / (k22 * (one + ERKP / k20) + ERKPP)

This is A computational model on the modulation of mitogen-activated protein kinase (MAPK) and Akt pathways in heregulin-induced ErbB signalling (CellML model, repository JANNA17/MASTER2026).

Publication: PMID 12691603

This version of the model has been checked in COR and OpenCell and it runs to replicate the published results. The units have been checked and they are consistent.
ABSTRACT: ErbB tyrosine kinase receptors mediate mitogenic signal cascade by binding a variety of ligands and recruiting the different cassettes of adaptor proteins. In the present study, we examined heregulin (HRG)-induced signal transduction of ErbB4 receptor and found that the phosphatidylinositol 3'-kinase (PI3K)-Akt pathway negatively regulated the extracellular signal-regulated kinase (ERK) cascade by phosphorylating Raf-1 on Ser(259). As the time-course kinetics of Akt and ERK activities seemed to be transient and complex, we constructed a mathematical simulation model for HRG-induced ErbB4 receptor signalling to explain the dynamics of the regulation mechanism in this signal transduction cascade. The model reflected well the experimental results observed in HRG-induced ErbB4 cells and in other modes of growth hormone-induced cell signalling that involve Raf-Akt cross-talk. The model suggested that HRG signalling is regulated by protein phosphatase 2A as well as Raf-Akt cross-talk, and protein phosphatase 2A modulates the kinase activity in both the PI3K-Akt and MAPK (mitogen-activated protein kinase) pathways.
The original paper reference is cited below:
A computational model on the modulation of mitogen-activated protein kinase (MAPK) and Akt pathways in heregulin-induced ErbB signalling, Mariko Hatakeyama, Shuhei Kimura, Takashi Naka, Takuji Kawasaki, Noriko Yumoto, Mio Ichikawa, Jae-Hoon Kim, Kazuki Saito, Mihoro Saeki, Mikako Shirouzu, Shigeyuki Yokoyama, and Akihiko Konagaya, 2003, The Biochemical Journal, 373, 451-463. PubMed ID: 12691603